Relations of Homo sapiens LRRC53 in Comparative Toxicogenomics Database, through Pathway Commons

LRRC53 is affected by Resveratrol [PMID 23557933]; S-(1,2-dichlorovinyl)-L-cysteine [PMID 35811015]; lipopolysaccharide [PMID 35811015].